SFMBT1: innate immunity interactions
Curated in InnateDB. Organism: Homo sapiens.

Phosphorylation of SFMBT1 by SRPK1 (phosphorylation reaction; SRPK1 as enzyme, SFMBT1 as enzyme target). protein kinase assay, PMID 23602568